MNXR120705: reaction in the MetaNetX namespace

Reaction: stellatic alcohol + a reduced flavin + O2 = stellatic aldehyde + an oxidized flavin + 2 H2O
Not balanced or not checked.
Compounds:
- stellatic alcohol (MNXM165161; metacycM:CPD-18554), C25H40O, charge 0, SMILES C=C(C)[C@H]1CC[C@]2(C)[C@@H]1CC[C@]1(C)C/C=C(\CO)CC/C=C(\C)CC[C@H]12
- a reduced flavin (MNXM728238; chebi:62787), C12H11N4O2*, charge 0, SMILES [*]N1C2=CC(C)=C(C)C=C2NC2=C1NC(=O)NC2=O
- O2 (MNXM735438; chebi:15379), O2, charge 0, SMILES O=O
- stellatic aldehyde (MNXM165162; metacycM:CPD-18555), C25H38O, charge 0, SMILES C=C(C)[C@H]1CC[C@]2(C)[C@@H]1CC[C@]1(C)C/C=C(\C=O)CC/C=C(\C)CC[C@H]12
- an oxidized flavin (MNXM729100; chebi:60531), C12H8N4O2*, charge -1, SMILES [*]N1C2=CC(C)=C(C)C=C2N=C2C(=O)[N-]C(=O)N=C21
- H2O (WATER; mnx:WATER), H2O, charge 0, SMILES [H]O[H]
EC numbers: 1.14.14

The same reaction in each source database:
- MetaCyc RXN-17163: stellatic alcohol + a reduced [NADPH-hemoprotein reductase] + dioxygen => stellatic aldehyde + an oxidized [NADPH-hemoprotein reductase] + 2 H2O
